RNAi pathways in insects
Emerging strategies for RNA interference (RNAi) applications in insects. Raja Sekhar Nandety, et al. Bioengineered. 2015 Jan-Feb;6(1):8-19. PMC4601220, F1

RNAi pathways in insects. The figure shows the biogenesis pathways for siRNAs, miRNAs and piRNAs in insects. In the siRNA pathway, the RNA transcript from a DNA construct encoding hairpin loop sequences, or from a virus-derived dsRNA will trigger siRNA generation in the cytoplasm, resulting from the recognition and dicing by Dicer 2. The siRNA duplexes will then load into the AGO 2 - RISC complex. The guide strand of siRNA is maintained in the RISC and will lead it to the target mRNA for degradation/cleavage or translation repression. For endogenous miRNAs, pri-miRNA is transcribed from genomic DNA, and processed by Drosha and cofactor Pasha (DGCR8) into the pre-miRNA. Next, the pre-miRNA will be transported into cytoplasm by exportin 5 and Ran-GTP, and cleaved by Dicer 1 into miRNA duplexes. Similar to siRNAs, the miRNA duplexes will incorporate into the AGO 1 - RISC complex, followed by target mRNA cleavage/degradation or translation repression. In the piRNA pathway, piRNA precursors are transcribed from piRNA clusters in the genomic DNA sequences. The antisense transcript could transport into cytoplasm, processed by series of proteins of the Piwi-group, in Zuc dependent or independent manner and incorporated into the PIWI-RISC complex, or into the AUB-RISC complex in the ping-pong cycle. The sense strand, which is targeted by the antisense strand in AUB-RISC, will then be cleaved and incorporated into AGO 3 to target the antisense strand; hence the ping-pong cycle.

Candidate Homo sapiens genes, from OCR of the figure and alias matching: DROSHA, RAN, AGO3, AGO2, AGO1
